SynGO synapse annotation of Lamp1
Organism: Rattus norvegicus
Type: Gene Ontology causal activity model
Rationale: Figure 1, 2: Lysosomes marked by LAMP1 and LysoTracker were both identified in postsynaptic spines of dissociated hippocampal cultures. Furthermore, this was confirmed with APEX2 (Fig. 3). "We found lysosomes not only in the cell body and dendrites (Fig. 1 E) but also in dendritic spines (Fig. 1, F and G). Upon quantification, ~7% of spines have a lysosome in the head of the spine (Fig. 1 H)." Based on the known transmembrane topology of this protein, "integral component of ... membrane" term was selected.. Experimental description: M&M: "Dissociated hippocampal neurons from postnatal day 1 Sprague-Dawley of either sex as described previously" antibody: LAMP1 (1:400; ab24170; Abcam) LAMP1-GFP, LAMP1-RFP and mCherry was a gift from S. Roy (University of California, San Diego, La Jolla, CA)
Gene products: Lamp1

Annotated activities:
1. activity of Lamp1 [cell-based assay, confocal microscopy, over expression analysis: PMID 28630145]
   occurs in: postsynapse [PMID 28630145]